Ceacam16 (MGI:MGI:2685615)
GO-CAM causal activity model. Organism: Mus musculus.

Annotated activities:
- Ceacam16 acts causally upstream of or within sensory perception of sound [sequence orthology: GO_REF:0000008]
- Ceacam16 has protein binding; input Tecta [physical interaction: PMID 21368133]
Other statements:
- Ceacam16 (located in stereocilium tip (part of cochlea; part of cochlear outer hair cell)) [direct assay: PMID 21368133]